[NiFeSe] hydrogenase (EC 1.12.99.6): catalytic mechanism

[NiFeSe] hydrogenases are metalloenzymes that catalyze the reaction H2 ↔ 2H+ + 2e-. They are generally heterodimeric, contain three iron–sulfur clusters in their small subunit and a nickel–iron-containing active site in their large subunit that includes a selenocysteine (SeCys) ligand.
Reference protein: Periplasmic [NiFeSe] hydrogenase large subunit,  (P13065) of Desulfomicrobium baculatum (Desulfovibrio baculatus); Periplasmic [NiFeSe] hydrogenase small subunit,  (P13063) of Desulfomicrobium baculatum (Desulfovibrio baculatus)
Reaction: dihydrogen (CHEBI:18276) + acceptor (CHEBI:15339) => hydrogen donor (CHEBI:17499)

Catalytic residues:
- Cys71 (Cys70 in PDB 1cc1 chain L, CATH 1.10.645.10): metal ligand
- Cys74 (Cys73 in PDB 1cc1 chain L, CATH 1.10.645.10): metal ligand
- His240 (His208 in PDB 1cc1 chain S, CATH 4.10.480.10): metal ligand
- Cys243 (Cys211 in PDB 1cc1 chain S, CATH 4.10.480.10): metal ligand
- Cys269 (Cys237 in PDB 1cc1 chain S, CATH 4.10.480.10): metal ligand
- Cys263 (Cys231 in PDB 1cc1 chain S, CATH 4.10.480.10): metal ligand
- Sec493 (Sec492 in PDB 1cc1 chain L, CATH 1.10.645.10): activator, metal ligand
- Cys290 (Cys258 in PDB 1cc1 chain S, CATH 4.10.480.10): metal ligand
- Cys278 (Cys246 in PDB 1cc1 chain S, CATH 4.10.480.10): metal ligand
- Cys296 (Cys264 in PDB 1cc1 chain S, CATH 4.10.480.10): metal ligand
- Cys299 (Cys267 in PDB 1cc1 chain S, CATH 4.10.480.10): metal ligand
- Cys158 (Cys126 in PDB 1cc1 chain S, CATH 3.40.50.700): metal ligand
- Cys196 (Cys164 in PDB 1cc1 chain S, CATH 3.40.50.700): metal ligand
- Arg426 (Arg425 in PDB 1cc1 chain L, CATH 1.10.645.10): electrostatic stabiliser
- Cys50 (Cys18 in PDB 1cc1 chain S, CATH 3.40.50.700): metal ligand
- Cys53 (Cys21 in PDB 1cc1 chain S, CATH 3.40.50.700): metal ligand
- Cys496 (Cys495 in PDB 1cc1 chain L, CATH 1.10.645.10): metal ligand
- His78 (His77 in PDB 1cc1 chain L, CATH 1.10.645.10): proton shuttle (general acid/base)
- Glu24 (Glu23 in PDB 1cc1 chain L, CATH 1.10.645.10): proton shuttle (general acid/base)

Mechanism proposal 1 (rating 3 of 3): The reaction proceeds as follows: Electron transfer from an electron transport protein to [4Fe-4S] cluster-3 located on the surface of small subunit Electron transfer from [4Fe-4S] cluster-3 to [4Fe-4S] cluster-2 Electron transfer from [4Fe-4S] cluster-2 to [4Fe-4S] cluster-1 Electron transfer from [4Fe-4S] cluster-1 to the Nickel-Iron cluster (primary active site) Hydrogenation at the Nickel-Iron cluster (primary active site)
Step 1. 
References: The crystal structure of a reduced [NiFeSe] hydrogenase provides an image of the activated catalytic center (PMID:10378275); [NiFeSe]-Hydrogenase Chemistry (PMID:26488197); Insights from the computational studies on the oxidized as-isolated state of [NiFeSe] hydrogenase from D. vulgaris Hildenborough (PMID:26205195); The Three-Dimensional Structure of [NiFeSe] Hydrogenase from Desulfovibrio vulgaris Hildenborough: A Hydrogenase without a Bridging Ligand in the Active Site in Its Oxidised, “as-Isolated” State (PMID:20026074); doi:10.1039/c6ra11295a; Synthesis, structure and reactivity of Ni site models of [NiFeSe] hydrogenases (PMID:24366040); doi:10.1016/j.ijhydene.2013.04.132; Novel H2-oxidizing [NiFeSe]hydrogenase from Desulfovibrio vulgaris Miyazaki F (PMID:23201506); Oxidative inactivation of NiFeSe hydrogenase (PMID:26260963); Structural foundations for the O2 resistance of Desulfomicrobium baculatum [NiFeSe]-hydrogenase (PMID:23811828); doi:10.1002/ejic.201001127; Structural features of [NiFeSe] and [NiFe] hydrogenases determining their different properties: a computational approach (PMID:22286956); Interaction of the active site of the Ni–Fe–Se hydrogenase from Desulfovibrio vulgaris Hildenborough with carbon monoxide and oxygen inhibitors (PMID:20669037); FTIR spectroelectrochemical characterization of the Ni–Fe–Se hydrogenase from Desulfovibrio vulgaris Hildenborough (PMID:18704522); The Difference a Se Makes? Oxygen-Tolerant Hydrogen Production by the [NiFeSe]-Hydrogenase fromDesulfomicrobium baculatum (PMID:18781742); Hydrogenases in Desulfovibrio vulgaris Hildenborough: structural and physiologic characterisation of the membrane-bound [NiFeSe] hydrogenase (PMID:16187073); doi:10.1039/b105723p
